MNXR166302: acetylajmaline esterase

Reaction: 17-O-acetylnorajmaline (MNXM1371389) + H2O (WATER) = H(+) (MNXM1) + acetate (MNXM26) + norajmaline (MNXM733798)
Mass and charge balanced.
Compounds:
- 17-O-acetylnorajmaline (MNXM1371389; chebi:77725), C21H27N2O3, charge 1, SMILES CC[C@H]1[C@@H]2C[C@H]3[C@@H]4NC5=C(C=CC=C5)[C@]45C[C@@H](C2[C@H]5OC(C)=O)[NH+]3[C@@H]1O
- H2O (WATER; mnx:WATER), H2O, charge 0, SMILES [H]O[H]
- H(+) (MNXM1; mnx:PROTON), H, charge 1, SMILES [H+]
- acetate (MNXM26; chebi:30089), C2H3O2, charge -1, SMILES CC(=O)[O-]
- norajmaline (MNXM733798; chebi:77618), C19H25N2O2, charge 1, SMILES CC[C@H]1[C@@H]2C[C@H]3[C@@H]4NC5=C(C=CC=C5)[C@]45CC([C@H]2[C@H]5O)[NH+]3[C@@H]1O
EC numbers: 3.1.1.80 (acetylajmaline esterase)

The same reaction in each source database:
- Rhea 23796: 17-O-acetylnorajmaline + H2O = norajmaline + acetate + H(+)
